Palmitoyl-CoA
KEGG compound C00154
Also called: Hexadecanoyl-CoA

Properties
  Formula: C37H66N7O17P3S
  Exact mass: 1005.3449
  Mol weight: 1005.95

Reactions
  Palmitoyl-CoA + H2O <=> CoA + Hexadecanoic acid (R01274, EC 3.1.2.2, 3.1.2.20)
  Hexadecanal + CoA + NAD+ <=> Palmitoyl-CoA + NADH + H+ (R01277, EC 1.2.1.42)
  Palmitoyl-CoA + NADP+ <=> trans-Hexadec-2-enoyl-CoA + NADPH + H+ (R01278, EC 1.3.1.38, 1.3.1.8)
  Palmitoyl-CoA + FAD <=> trans-Hexadec-2-enoyl-CoA + FADH2 (R01279, EC 1.3.3.6, 1.3.8.7)
  ATP + Hexadecanoic acid + CoA <=> AMP + Palmitoyl-CoA + Diphosphate (R01280, EC 6.2.1.3)
  Palmitoyl-CoA + L-Serine <=> 3-Dehydrosphinganine + CoA + CO2 (R01281, EC 2.3.1.50)
  Palmitoyl-CoA + Acceptor <=> trans-Hexadec-2-enoyl-CoA + Reduced acceptor (R01282)
  Palmitoyl-CoA + L-Carnitine <=> CoA + L-Palmitoylcarnitine (R01923, EC 2.3.1.21)
  Palmitoyl-CoA + Glycoprotein <=> CoA + N-Palmitoylglycoprotein (R01952)
  Palmitoyl-CoA + Dolichol <=> CoA + Dolichyl palmitate (R02138, EC 2.3.1.123)
  Palmitoyl-CoA + Retinol <=> CoA + Retinyl palmitate (R02367, EC 2.3.1.76)
  Palmitoyl-CoA + Ecdysone <=> CoA + Ecdysone palmitate (R02375, EC 2.3.1.139)
  Palmitoyl-CoA + Mucus glycoprotein <=> CoA + O-Palmitoylglycoprotein (R04021, EC 2.3.1.142)
  Palmitoyl-CoA + Myelin proteolipid <=> CoA + Myelin proteolipid O-palmitoylprotein (R04022, EC 2.3.1.100)
  G00144 + Palmitoyl-CoA <=> G00145 + CoA (R05918, EC 2.3.-.-)
  Malonyl-CoA + Palmitoyl-CoA <=> 3-Oxostearoyl-CoA + CoA + CO2 (R07758, EC 2.3.1.199)
  Palmitoyl-CoA + 11-cis-Retinol <=> CoA + 11-cis-Retinyl palmitate (R08381, EC 2.3.1.76)
  Palmitoyl-CoA + [Protein]-L-cysteine <=> S-Palmitoylprotein + CoA (R10484, EC 2.3.1.225)
  Hexadecanoyl-[acp] + CoA <=> Palmitoyl-CoA + Acyl-carrier protein (R10700, EC 2.3.1.86, 2.3.1.-)
  Palmitoyl-CoA + 2 Ferrocytochrome b5 + Oxygen + 2 H+ <=> (14E)-Hexadec-14-enoyl-CoA + 2 Ferricytochrome b5 + 2 H2O (R11011, EC 1.14.19.32)
  Palmitoyl-CoA + 2 Ferrocytochrome b5 + Oxygen + 2 H+ <=> (14Z)-Hexadec-14-enoyl-CoA + 2 Ferricytochrome b5 + 2 H2O (R11012, EC 1.14.19.32)
  Palmitoyl-CoA + 2 Ferrocytochrome b5 + Oxygen + 2 H+ <=> Sapienoyl-CoA + 2 Ferricytochrome b5 + 2 H2O (R12172, EC 1.14.19.3)
  Palmitoyl-CoA + 2 Ferrocytochrome b5 + Oxygen + 2 H+ <=> Palmitoleoyl-CoA + 2 Ferricytochrome b5 + 2 H2O (R12173, EC 1.14.19.1)
  Palmitoyl-CoA + 2-Sulfotrehalose <=> 2-O-Sulfo-2'-palmitoyl-alpha,alpha-trehalose + CoA (R12466, EC 2.3.1.288)

Pathways
  Fatty acid biosynthesis (map00061)
  Fatty acid elongation (map00062)
  Fatty acid degradation (map00071)
  Glycosylphosphatidylinositol (GPI)-anchor biosynthesis (map00563)
  Sphingolipid metabolism (map00600)
  Biosynthesis of unsaturated fatty acids (map01040)
  Biosynthesis of plant hormones (map01070)
  Metabolic pathways (map01100)
  Fatty acid metabolism (map01212)
  Sphingolipid signaling pathway (map04071)
  Cornified envelope formation (map04382)

Modules
  Fatty acid elongation in mitochondria (M00085)
  beta-Oxidation, acyl-CoA synthesis (M00086)
  beta-Oxidation (M00087)
  Ceramide biosynthesis (M00094)
  Sphingosine biosynthesis (M00099)

Networks
  beta-Oxidation in mitochondria (nt06020)
  Cornified envelope formation (nt06545)

Classification
  Lipids > FA  Fatty acyls > FA07 Fatty esters > FA0705 Fatty acyl CoAs

Cross-references
  CAS: 1763-10-6
  PubChem: 3454
  ChEBI: 15525
  LIPIDMAPS: LMFA07050360
  KNApSAcK: C00007462
  PDB-CCD: PKZ[PDBj]
  J-GLOBAL: J207.891K
